CENPVL2 (Homo sapiens): relations recorded in Comparative Toxicogenomics Database

CENPVL2 is affected by sunitinib [PMID 31533062].